Relations of Homo sapiens SNORD58C in Comparative Toxicogenomics Database, through Pathway Commons

SNORD58C is affected by Lactic Acid [PMID 30851411]; benzo[a]pyrene [PMID 27901495]; bisphenol A [PMID 31715268]; cisplatin [PMID 27392435].